RARG (retinoic acid receptor, gamma)
Signalling relations curated in SPIKE. Organism: Homo sapiens.

- Member of: RAR (family)
- Upstream: MIR182 inhibits (-) RARG. Luciferase activity assay [Li 2009, PMID 19782699]
- Upstream: CAK activates (+) RARG by phosphorylation [Le May 2010, PMID 20725631] [Keriel 2002, PMID 11955452]
- Upstream: RARA regulates (effect not stated) RARG by transcription regulation [Balmer 2005, PMID 16081280]
- Upstream: RARA activates (+) RARG by transcription regulation [Lehmann 1992, PMID 1320193]
- Upstream: RARB activates (+) RARG by transcription regulation [Lehmann 1992, PMID 1320193]
- Upstream: RARG activates (+) RARG by transcription regulation [Lehmann 1992, PMID 1320193]
- Downstream: RARG activates (+) HAS2 by transcription regulation [Saavalainen 2005, PMID 15722343]
- Downstream: RARG activates (+) RARG by transcription regulation [Lehmann 1992, PMID 1320193]
- Interacts with: NCOR1 [PMID 9531570, 10336495]; FOS [PMID 2176152]; ZNF423 (IP) [PMID 19345331]; SP1 [PMID 10361124]; JUN [PMID 1648728]; NRIP1 [PMID 12403842]; SRF [PMID 11641790]; EP300 [PMID 8779723]; RXRA [PMID 1310351]; RXRG [PMID 16189514]; RXRB [PMID 1310259]; NCOA1 [PMID 8754792]; NR2F6 [PMID 10318855]; AJUBA [PMID 20133701]